Pathway figure: The JNK pathway promotes and maintains mitosis until the mitotic-to-endocycle transition point
Paper: Notch signaling through Tramtrack bypasses the mitosis promoting activity of the JNK pathway in the mitotic-to-endocycle transition of Drosophila follicle cells. Katherine C Jordan, et al. BMC Dev Biol. 2006;6:16-16. PMC1436016, F7
Text mining of the figure suggests these Drosophila melanogaster genes: sgg, dsh, Su(H), hep, Fas3, bsk, ttk, puc, fzr
Text mining of the figure suggests these Mus musculus genes: di, Ttk, Dap

Caption: The JNK pathway promotes and maintains mitosis until the mitotic-to-endocycle transition point. At the transition, the Notch pathway acts through ttk on the cell cycle components stg, dap, and fzr in follicle cells to stop mitotic cycling and induce endocycling. Notch, which is modulated by Dl, dsh, and sgg, also plays a role in cell differentiation without the involvement of ttk, as shown by its effect on FAS3 expression.
